EC 2.7.10.2: non-specific protein-tyrosine kinase (BRENDA) (part 28 of 31)

Names used (continued):
- Protein tyrosine kinase; further papers [Lee 2006, Yu 2008, Sueda 2013]
- protein tyrosine kinase 2; Homo sapiens [Angelucci 2007]
- protein tyrosine kinase 6; Homo sapiens [Aubele 2008, Mizuguchi 2015]
- protein tyrosine kinase focal adhesion kinase; Homo sapiens [de Heer 2008]
- protein tyrosine kinase PTK70; Mus musculus [Kawachi 1997, Kohmura 1994]
- protein-tyrosine kinase; Homo sapiens, Danio rerio, Escherichia coli K-12 [Mahabeleshwar 2003b, Lemeer 2007, Lacour 2006]
- protein-tyrosine kinase Brk; Homo sapiens [Kamalati 1996, Lee 1998, Mitchell 1994]
- Protein-tyrosine kinase Syk; Homo sapiens [Shi 2006]
- proto-oncogene serine/threonine-protein kinase mos; Rattus norvegicus, Gallus gallus, Homo sapiens, Mus musculus [Leibovitch 1990, Schmidt 1988, Van der Hoorn 1984, Watson 1982, Rechavi 1982, Van Beveren 1981]
- proto-oncogene tyrosine-protein kinase ABL1; Mus musculus, Homo sapiens [Boeckmann 2003, Chissoe 1995, Fainstein 1989, Fainstein 1987, Gosser 1995, Groffen 1983, Inokuchi 1994, Nam 1996, Overduin 1992a, Overduin 1992b, Pisabarro 1994, Pisabarro 1998, Shtivelman 1986]
- proto-oncogene tyrosine-protein kinase FER; Homo sapiens [Hao 1991]
- proto-oncogene tyrosine-protein kinase FES/FPS; Homo sapiens, Felis silvestris [Alcalay 1990, Roebroek 1985, Roebroek 1987]
- proto-oncogene tyrosine-protein kinase FGR; Mus musculus [King 1990, Yi 1989]
- proto-oncogene tyrosine-protein kinase FYN; Homo sapiens, Xenopus laevis, Xiphophorus hellerii, Gallus gallus [Musacchio 1994, Kawakami 1986, Lee 1996, Morton 1996, Mulhern 1997, Noble 1993, Peters 1990, Renzoni 1996, Semba 1986, Steele 1990, Hannig 1991, Sudol 1993]
- proto-oncogene tyrosine-protein kinase LCK; Homo sapiens, Mus musculus, Gallus gallus [Boeckmann 2003, Abraham 1991a, Abraham 1991b, Benavente 1988, Carrera 1993, Garvin 1988, Hurley 1992, Koegl 1994, Marth 1985, Shenoy-Scaria 1993, Voronova 1987, Voronova 1986, Chow 1992, Strebhardt 1987]
- proto-oncogene tyrosine-protein kinase SRC; Rattus norvegicus, Gallus gallus, Homo sapiens [Boeckmann 2003, Cooper 1986, Dorai 1991, Feng 1994, Gould 1985, Kamps 1984, Smart 1981, Takeya 1983, Weijland 1996, Williams 1997, Yu 1993, Anderson 1985, Charifson 1997, Parker 1985, Tanaka 1987, Xu 1995, Xu 1997, Hill 2011]
- proto-oncogene tyrosine-protein kinase YES; Homo sapiens, Gallus gallus, Xenopus laevis, Xiphophorus hellerii, Mus musculus, Canis lupus familiaris [Sukegawa 1987, Marcelle 1992, Sudol 1988, Zheng 1989, Steele 1989a, Hannig 1991, Hebert 1994, Klages 1993, Zhao 1995]
- proto-oncogene tyrosine-protein kinase YRK; Gallus gallus [Sudol 1993]
- PTK; Oryctolagus cuniculus, Homo sapiens, Citrus limon, Rattus norvegicus, Mus musculus, Danio rerio [Ren 2005, Roskoski 2004, Piccardoni 2004, Lin 2005a, Ortega 2005, Nam 2004, Lucet 2006, Lin 2005b, Ruschel 2004, Gao 2004, Backlund 2005, Clark 2005, Hollosy 2004, Anastasiadou 2003, Grossmann 2004, Law 2003, Browe 2003, Du 2004, Calvert-Evers 2003, Arnaud 2003, Brdicka 2005, Merciris 2003, Ayrapetov 2003, Angelucci 2007, Nguyen 2006]
- PTK; further papers [Lemeer 2007, Yu 2008, Wilks 2008, Vainchenker 2008]
- PTK2B; Homo sapiens [Lysechko 2010]
- PTK6; Homo sapiens [Aubele 2008, Mizuguchi 2015]
- PTK6/Sik; Homo sapiens [Kasprzycka 2006]
- Pyk-2; Homo sapiens [Piccardoni 2004]
- Pyk2; Mus musculus, Homo sapiens [Benzing 2001, Meyer 2004, Matsui 2007, Angelucci 2007, Sun 2008, Anand 2008, Lysechko 2010, Moody 2012]
- RAF homolog serine/threonine-protein kinase dRAF-1; Drosophila melanogaster [Sprenger 1993, Mark 1987, Nishida 1988]
- RAF proto-oncogene serine/threonine-protein kinase; Homo sapiens, Xenopus laevis, Rattus norvegicus [King 1998, Mott 1996, Nassar 1996, Le Guellec 1991, Le Guellec 1988, Ishikawa 1987a, Terada 1999]
- Raf-1 protein kinase; Homo sapiens [Mott 1996]
- Raftk; Mus musculus [Avraham 1995b]
- Rak tyrosine kinase; Homo sapiens [Cance 1994]
- receptor interacting protein 3; Mus musculus, Homo sapiens [Pazdernik 1999, Sun 1999, Yu 1999]
- receptor protein kinase CLAVATA1 precursor; Arabidopsis thaliana [Theologis 2000, Clark 1997, Williams 1999]
- receptor-associated kinase JAK2; Homo sapiens [Peeters 1997]
- receptor-interacting serine/threonine protein kinase 2; Homo sapiens, Mus musculus [McCarthy 1998, Thome 1998, Stanger 1995]
- receptor-interacting serine/threonine protein kinase 3; Mus musculus [Pazdernik 1999]
- receptor-like protein kinase 5 precursor; Arabidopsis thaliana [Mayer 1999, Horn 1994, Walker 1993]

References:
[Boeckmann 2003] Boeckmann, B.; Bairoch, A.; Apweiler, R.; Blatter, M.C.; Estreicher, A.; Gasteiger, E.; Martin M.J.; Michoud, K.; O'Donovan, C.; Phan, I.; Pilbout, S.; Schneider, M. The SWISS-PROT protein knowledgebase and its supplement TrEMBL (2003), Nucleic Acids Res., 31, 365-370.
[Theologis 2000] Theologis, A.; Ecker, J.R.; Palm, C.J.; et al. Sequence and analysis of chromosome 1 of the plant Arabidopsis thaliana (2000), Nature, 408, 816-820.
[Peeters 1997] Peeters, P.; Raynaud, S.D.; Cools, J.; Wlodarska, I.; Grosgeorge, J.; Philip, P.; Monpoux, F.; Van Rompaey, L.; Baens, M.; Van den Berghe, H.; Marynen, P. Fusion of TEL, the ETS-variant gene 6 (ETV6), to the receptor-associated kinase JAK2 as a result of t(9;12) in a lymphoid and t(9;15;12) in a myeloid leukemia (1997), Blood, 90, 2535-2540.
[Chissoe 1995] Chissoe, S.L.; Bodenteich, A.; Wang, Y.F.; Wang, Y.P.; Burian, D.; Clifton, S.W.; Crabtree, J.; Freeman, A.; Iyer, K.; Jian, L.; et al. Sequence and analysis of the human ABL gene, the BCR gene, and regions involved in the Philadelphia chromosomal translocation (1995), Genomics, 27, 67-82.
[Fainstein 1989] Fainstein, E.; Einat, M.; Gokkel, E.; Marcelle, C.; Croce, C.M.; Gale, R.P.; Canaani, E. Nucleotide sequence analysis of human abl and bcr-abl cDNAs (1989), Oncogene, 4, 1477-1481.
[Fainstein 1987] Fainstein, E.; Marcelle, C.; Rosner, A.; Canaani, E.; Gale, R.P.; Dreazen, O.; Smith, S.D.; Croce, C.M. A new fused transcript in Philadelphia chromosome positive acute lymphocytic leukaemia (1987), Nature, 330, 386-388.
[Gosser 1995] Gosser, Y.Q.; Zheng, J.; Overduin, M.; Mayer, B.J.; Cowburn, D. The solution structure of Abl SH3, and its relationship to SH2 in the SH(32) construct (1995), Structure, 3, 1075-1086.
[Groffen 1983] Groffen, J.; Heisterkamp, N.; Reynolds, F.H., Jr.; Stephenson, J.R. Homology between phosphotyrosine acceptor site of human c-abl and viral oncogene products (1983), Nature, 304, 167-169.
[Inokuchi 1994] Inokuchi, K.; Futaki, M.; Dan, K.; Nomura, T. Sequence analysis of the mutation at codon 834 and the sequence variation of codon 837 of c-abl gene (1994), Leukemia, 8, 343-344.
[Nam 1996] Nam, H.J.; Haser, W.G.; Roberts, T.M.; Frederick, C.A. Intramolecular interactions of the regulatory domains of the Bcr-Abl kinase reveal a novel control mechanism (1996), Structure, 4, 1105-1114.
[Overduin 1992a] Overduin, M.; Mayer, B.; Rios, C.B.; Baltimore, D.; Cowburn, D. Secondary structure of Src homology 2 domain of c-Abl by heteronuclear NMR spectroscopy in solution (1992), Proc. Natl. Acad. Sci. USA, 89, 11673-11677.
[Overduin 1992b] Overduin, M.; Rios, C.B.; Mayer, B.J.; Baltimore, D.; Cowburn, D. Three-dimensional solution structure of the src homology 2 domain of c-abl (1992), Cell, 70, 697-704.
[Pisabarro 1994] Pisabarro, M.T.; Ortiz, A.R.; Serrano, L.; Wade, R.C. Homology modeling of the Abl-SH3 domain (1994), Proteins, 20, 203-215.
[Pisabarro 1998] Pisabarro, M.T.; Serrano, L.; Wilmanns, M. Crystal structure of the abl-SH3 domain complexed with a designed high-affinity peptide ligand: implications for SH3-ligand interactions (1998), J. Mol. Biol., 281, 513-521.
[Shtivelman 1986] Shtivelman, E.; Lifshitz, B.; Gale, R.P.; Roe, B.A.; Canaani, E. Alternative splicing of RNAs transcribed from the human abl gene and from the bcr-abl fused gene (1986), Cell, 47, 277-284.
[Musacchio 1994] Musacchio, A.; Saraste, M.; Wilmanns, M. High-resolution crystal structures of tyrosine kinase SH3 domains complexed with proline-rich peptides (1994), Nat. Struct. Biol., 1, 546-551.
[Cooper 1986] Cooper, J.A.; Gould, K.L.; Cartwright, C.A.; Hunter, T. Tyr527 is phosphorylated in pp60c-src: implications for regulation (1986), Science, 231, 1431-1434.
[Dorai 1991] Dorai, T.; Levy, J.B.; Kang, L.; Brugge, J.S.; Wang, L.H. Analysis of cDNAs of the proto-oncogene c-src: heterogeneity in 5' exons and possible mechanism for the genesis of the 3' end of v-src (1991), Mol. Cell. Biol., 11, 4165-4176.
[Feng 1994] Feng, S.; Chen, J.K.; Yu, H.; Simon, J.A.; Schreiber, S.L. Two binding orientations for peptides to the Src SH3 domain: development of a general model for SH3-ligand interactions (1994), Science, 266, 1241-1247.
[Gould 1985] Gould, K.L.; Woodgett, J.R.; Cooper, J.A.; Buss, J.E.; Shalloway, D.; Hunter, T. Protein kinase C phosphorylates pp60src at a novel site (1985), Cell, 42, 849-857.
[Kamps 1984] Kamps, M.P.; Taylor, S.S.; Sefton, B.M. Direct evidence that oncogenic tyrosine kinases and cyclic AMP-dependent protein kinase have homologous ATP-binding sites (1984), Nature, 310, 589-592.
[Smart 1981] Smart, J.E.; Oppermann, H.; Czernilofsky, A.P.; Purchio, A.F.; Erikson, R.L.; Bishop, J.M. Characterization of sites for tyrosine phosphorylation in the transforming protein of Rous sarcoma virus (pp60v-src) and its normal cellular homologue (pp60c-src) (1981), Proc. Natl. Acad. Sci. USA, 78, 6013-6017.
[Takeya 1983] Takeya, T.; Hanafusa, H. Structure and sequence of the cellular gene homologous to the RSV src gene and the mechanism for generating the transforming virus (1983), Cell, 32, 881-890.
[Weijland 1996] Weijland, A.; Neubauer, G.; Courtneidge, S.A.; Mann, M.; Wierenga, R.K.; Superti-Furga, G. The purification and characterization of the catalytic domain of Src expressed in Schizosaccharomyces pombe. Comparison of unphosphorylated and tyrosine phosphorylated species (1996), Eur. J. Biochem., 240, 756-764.
[Williams 1997] Williams, J.C.; Weijland, A.; Gonfloni, S.; Thompson, A.; Courtneidge, S.A.; Superti-Furga, G.; Wierenga, R.K. The 2.35 A crystal structure of the inactivated form of chicken Src: a dynamic molecule with multiple regulatory interactions (1997), J. Mol. Biol., 274, 757-775.
[Yu 1993] Yu, H.; Rosen, M.K.; Schreiber, S.L. 1H and 15N assignments and secondary structure of the Src SH3 domain (1993), FEBS Lett., 324, 87-92.
[Abraham 1991a] Abraham, K.M.; Levin, S.D.; Marth, J.D.; Forbush, K.A.; Perlmutter, R.M. Thymic tumorigenesis induced by overexpression of p56lck (1991), Proc. Natl. Acad. Sci. USA, 88, 3977-3981.
[Abraham 1991b] Abraham, N.; Miceli, M.C.; Parnes, J.R.; Veillette, A. Enhancement of T-cell responsiveness by the lymphocyte-specific tyrosine protein kinase p56lck (1991), Nature, 350, 62-66.
[Benavente 1988] Benavente, J.; Shatkin, A.J. Avian reovirus mRNAs are nonfunctional in infected mouse cells: translational basis for virus host-range restriction (1988), Proc. Natl. Acad. Sci. USA, 85, 4257-4261.
[Carrera 1993] Carrera, A.C.; Alexandrov, K.; Roberts, T.M. The conserved lysine of the catalytic domain of protein kinases is actively involved in the phosphotransfer reaction and not required for anchoring ATP (1993), Proc. Natl. Acad. Sci. USA, 90, 442-446.
[Garvin 1988] Garvin, A.M.; Pawar, S.; Marth, J.D.; Perlmutter, R.M. Structure of the murine lck gene and its rearrangement in a murine lymphoma cell line (1988), Mol. Cell. Biol., 8, 3058-3064.
[Hurley 1992] Hurley, T.R.; Amrein, K.E.; Sefton, B.M. Creation and characterization of temperature-sensitive mutants of the lck tyrosine protein kinase (1992), J. Virol., 66, 7406-7413.
[Koegl 1994] Koegl, M.; Zlatkine, P.; Ley, S.C.; Courtneidge, S.A.; Magee, A.I. Palmitoylation of multiple Src-family kinases at a homologous N-terminal motif (1994), Biochem. J., 303, 749-753.
[Marth 1985] Marth, J.D.; Peet, R.; Krebs, E.G.; Perlmutter, R.M. A lymphocyte-specific protein-tyrosine kinase gene is rearranged and overexpressed in the murine T cell lymphoma LSTRA (1985), Cell, 43, 393-404.
[Shenoy-Scaria 1993] Shenoy-Scaria, A.M.; Gauen, L.K.; Kwong, J.; Shaw, A.S.; Lublin, D.M. Palmitylation of an amino-terminal cysteine motif of protein tyrosine kinases p56lck and p59fyn mediates interaction with glycosyl-phosphatidylinositol-anchored proteins (1993), Mol. Cell. Biol., 13, 6385-6392.
[Voronova 1987] Voronova, A.F.; Adler, H.T.; Sefton, B.M. Two lck transcripts containing different 5' untranslated regions are present in T cells (1987), Mol. Cell. Biol., 7, 4407-4413.
[Voronova 1986] Voronova, A.F.; Sefton, B.M. Expression of a new tyrosine protein kinase is stimulated by retrovirus promoter insertion (1986), Nature, 319, 682-685.
[Kawakami 1986] Kawakami, T.; Pennington, C.Y.; Robbins, K.C. Isolation and oncogenic potential of a novel human src-like gene (1986), Mol. Cell. Biol., 6, 4195-4201.
[Lee 1996] Lee, C.H.; Saksela, K.; Mirza, U.A.; Chait, B.T.; Kuriyan, J. Crystal structure of the conserved core of HIV-1 Nef complexed with a Src family SH3 domain (1996), Cell, 85, 931-942.
[Morton 1996] Morton, C.J.; Pugh, D.J.; Brown, E.L.; Kahmann, J.D.; Renzoni, D.A.; Campbell, I.D. Solution structure and peptide binding of the SH3 domain from human Fyn (1996), Structure, 4, 705-714.
[Mulhern 1997] Mulhern, T.D.; Shaw, G.L.; Morton, C.J.; Day, A.J.; Campbell, I.D. The SH2 domain from the tyrosine kinase Fyn in complex with a phosphotyrosyl peptide reveals insights into domain stability and binding specificity (1997), Structure, 5, 1313-1323.
[Noble 1993] Noble, M.E.; Musacchio, A.; Saraste, M.; Courtneidge, S.A.; Wierenga, R.K. Crystal structure of the SH3 domain in human Fyn; comparison of the three-dimensional structures of SH3 domains in tyrosine kinases and spectrin (1993), EMBO J., 12, 2617-2624.
[Peters 1990] Peters, D.J.; McGrew, B.R.; Perron, D.C.; Liptak, L.M.; Laudano, A.P. In vivo phosphorylation and membrane association of the fyn proto-oncogene product in IM-9 human lymphoblasts (1990), Oncogene, 5, 1313-1319.
[Renzoni 1996] Renzoni, D.A.; Pugh, D.J.; Siligardi, G.; Das, P.; Morton, C.J.; Rossi, C.; Waterfield, M.D.; Campbell, I.D.; Ladbury, J.E. Structural and thermodynamic characterization of the interaction of the SH3 domain from Fyn with the proline-rich binding site on the p85 subunit of PI3-kinase (1996), Biochemistry, 35, 15646-15653.
[Semba 1986] Semba, K.; Nishizawa, M.; Miyajima, N.; Yoshida, M.C.; Sukegawa, J.; Yamanashi, Y.; Sasaki, M.; Yamamoto, T.; Toyoshima, K. yes-related protooncogene, syn, belongs to the protein-tyrosine kinase family (1986), Proc. Natl. Acad. Sci. USA, 83, 5459-5463.
[Alcalay 1990] Alcalay, M.; Antolini, F.; Van de Ven, W.J.; Lanfrancone, L.; Grignani, F.; Pelicci, P.G. Characterization of human and mouse c-fes cDNA clones and identification of the 5' end of the gene (1990), Oncogene, 5, 267-275.
[Roebroek 1985] Roebroek, A.J.; Schalken, J.A.; Verbeek, J.S.; Van den Ouweland, A.M.; Onnekink, C.; Bloemers, H.P.; Van de Ven, W.J. The structure of the human c-fes/fps proto-oncogene (1985), EMBO J., 4, 2897-2903.
[Sukegawa 1987] Sukegawa, J.; Semba, K.; Yamanashi, Y.; Nishizawa, M.; Miyajima, N.; Yamamoto, T.; Toyoshima, K. Characterization of cDNA clones for the human c-yes gene (1987), Mol. Cell. Biol., 7, 41-47.
[Marcelle 1992] Marcelle, C.; Eichmann, A. Molecular cloning of a family of protein kinase genes expressed in the avian embryo (1992), Oncogene, 7, 2479-2487.
[Sudol 1988] Sudol, M.; Kieswetter, C.; Zhao, Y.H.; Dorai, T.; Wang, L.H.; Hanafusa, H. Nucleotide sequence of a cDNA for the chick yes proto-oncogene: comparison with the viral yes gene (1988), Nucleic Acids Res., 16, 9876.
[Zheng 1989] Zheng, X.F.; Podell, S.; Sefton, B.M.; Kaplan, P.L. The sequence of chicken c-yes and p61c-yes (1989), Oncogene, 4, 99-104.
[Steele 1989a] Steele, R.E.; Irwin, M.Y.; Knudsen, C.L.; Collett, J.W.; Fero, J.B. The yes proto-oncogene is present in amphibians and contributes to the maternal RNA pool in the oocyte (1989), Oncogene Res., 4, 223-233.
[Anderson 1985] Anderson, S.K.; Gibbs, C.P.; Tanaka, A.; Kung, H.J.; Fujita, D.J. Human cellular src gene: nucleotide sequence and derived amino acid sequence of the region coding for the carboxy-terminal two-thirds of pp60c-src (1985), Mol. Cell. Biol., 5, 1122-1129.
[Charifson 1997] Charifson, P.S.; Shewchuk, L.M.; Rocque, W.; Hummel, C.W.; Jordan, S.R.; Mohr, C.; Pacofsky, G.J.; Peel, M.R.; Rodriguez, M.; Sternbach, D.D.; Consler, T.G. Peptide ligands of pp60(c-src) SH2 domains: a thermodynamic and structural study (1997), Biochemistry, 36, 6283-6293.
[Parker 1985] Parker, R.C.; Mardon, G.; Lebo, R.V.; Varmus, H.E.; Bishop, J.M. Isolation of duplicated human c-src genes located on chromosomes 1 and 20 (1985), Mol. Cell. Biol., 5, 831-838.
[Tanaka 1987] Tanaka, A.; Gibbs, C.P.; Arthur, R.R.; Anderson, S.K.; Kung, H.J.; Fujita, D.J. DNA sequence encoding the amino-terminal region of the human c-src protein: implications of sequence divergence among src-type kinase oncogenes (1987), Mol. Cell. Biol., 7, 1978-1983.
[Xu 1995] Xu, R.X.; Word, J.M.; Davis, D.G.; Rink, M.J.; Willard, D.H., Jr.; Gampe, R.T., Jr. Solution structure of the human pp60c-src SH2 domain complexed with a phosphorylated tyrosine pentapeptide (1995), Biochemistry, 34, 2107-2121.
[Xu 1997] Xu, W.; Harrison, S.C.; Eck, M.J. Three-dimensional structure of the tyrosine kinase c-Src (1997), Nature, 385, 595-602.
[Steele 1990] Steele, R.E.; Deng, J.C.; Ghosn, C.R.; Fero, J.B. Structure and expression of fyn genes in Xenopus laevis (1990), Oncogene, 5, 369-376.
[King 1990] King, F.J.; Cole, M.D. Molecular cloning and sequencing of the murine c-fgr gene (1990), Oncogene, 5, 337-344.
[Yi 1989] Yi, T.L.; Willman, C.L. Cloning of the murine c-fgr proto-oncogene cDNA and induction of c-fgr expression by proliferation and activation factors in normal bone marrow-derived monocytic cells (1989), Oncogene, 4, 1081-1087.
[Roebroek 1987] Roebroek, A.J.; Schalken, J.A.; Onnekink, C.; Bloemers, H.P.; Van de Ven, W.J. Structure of the feline c-fes/fps proto-oncogene: genesis of a retroviral oncogene (1987), J. Virol., 61, 2009-2016.
[Hao 1991] Hao, Q.L.; Ferris, D.K.; White, G.; Heisterkamp, N.; Groffen, J. Nuclear and cytoplasmic location of the FER tyrosine kinase (1991), Mol. Cell. Biol., 11, 1180-1183.
[Sprenger 1993] Sprenger, F.; Trosclair, M.M.; Morrison, D.K. Biochemical analysis of torso and D-raf during Drosophila embryogenesis: implications for terminal signal transduction (1993), Mol. Cell. Biol., 13, 1163-1172.
[Hannig 1991] Hannig, G.; Ottilie, S.; Schartl, M. Conservation of structure and expression of the c-yes and fyn genes in lower vertebrates (1991), Oncogene, 6, 361-369.
[Chow 1992] Chow, L.M.; Ratcliffe, M.J.; Veillette, A. Tkl is the avian homolog of the mammalian lck tyrosine protein kinase gene (1992), Mol. Cell. Biol., 12, 1226-1233.
[Strebhardt 1987] Strebhardt, K.; Mullins, J.I.; Bruck, C.; Rubsamen-Waigmann, H. Additional member of the protein-tyrosine kinase family: the src- and lck-related protooncogene c-tkl (1987), Proc. Natl. Acad. Sci. USA, 84, 8778-8782.
[Cance 1994] Cance, W.G.; Craven, R.J.; Bergman, M.; Xu, L.; Alitalo, K.; Liu, E.T. Rak, a novel nuclear tyrosine kinase expressed in epithelial cells (1994), Cell Growth Differ., 5, 1347-1355.
[Sudol 1993] Sudol, M.; Greulich, H.; Newman, L.; Sarkar, A.; Sukegawa, J.; Yamamoto, T. A novel Yes-related kinase, Yrk, is expressed at elevated levels in neural and hematopoietic tissues (1993), Oncogene, 8, 823-831.
[Hebert 1994] Hebert, B.; Bergeron, J.; Tijssen, P.; Potworowski, E.F. Protein tyrosine kinases transcribed in a murine thymic medullary epithelial cell line (1994), Gene, 143, 257-260.
[Klages 1993] Klages, S.; Adam, D.; Eiseman, E.; Fargnoli, J.; Dymecki, S.M.; Desiderio, S.V.; Bolen, J.B. Molecular cloning and analysis of cDNA encoding the murine c-yes tyrosine protein kinase (1993), Oncogene, 8, 713-719.
[Kamalati 1996] Kamalati, T.; Jolin, H.E.; Mitchell, P.J.; Barker, K.T.; Jackson, L.E.; Dean, C.J.; Page, M.J.; Gusterson, B.A.; Crompton, M.R. Brk, a breast tumor-derived non-receptor protein-tyrosine kinase, sensitizes mammary epithelial cells to epidermal growth factor (1996), J. Biol. Chem., 271, 30956-30963.
[Lee 1998] Lee, H.; Kim, M.; Lee, K.H.; Kang, K.N.; Lee, S.T. Exon-intron structure of the human PTK6 gene demonstrates that PTK6 constitutes a distinct family of non-receptor tyrosine kinase (1998), Mol. Cells, 8, 401-407.
[Mitchell 1994] Mitchell, P.J.; Barker, K.T.; Martindale, J.E.; Kamalati, T.; Lowe, P.N.; Page, M.J.; Gusterson, B.A.; Crompton, M.R. Cloning and characterisation of cDNAs encoding a novel non-receptor tyrosine kinase, brk, expressed in human breast tumours (1994), Oncogene, 9, 2383-2390.
[Zhao 1995] Zhao, D.M.; Tateyama, S.; Miyoshi, N.; Uchida, K.; Yamaguchi, R.; Yamagami, T.; Hayashi, T. Sequence of the canine c-yes proto-oncogene (1995), Res. Vet. Sci., 59, 230-233.
[Kawachi 1997] Kawachi, Y.; Nakauchi, H.; Otsuka, F. Isolation of a cDNA encoding a tyrosine kinase expressed in murine skin (1997), Exp. Dermatol., 6, 140-146.
[Kohmura 1994] Kohmura, N.; Yagi, T.; Tomooka, Y.; Oyanagi, M.; Kominami, R.; Takeda, N.; Chiba, J.; Ikawa, Y.; Aizawa, S. A novel nonreceptor tyrosine kinase, Srm: cloning and targeted disruption (1994), Mol. Cell. Biol., 14, 6915-6925.
[Benzing 2001] Benzing, T.; Gerke, P.; Hopker, K.; Hildebrandt, F.; Kim, E.; Walz, G. Nephrocystin interacts with Pyk2, p130(Cas), and tensin and triggers phosphorylation of Pyk2 (2001), Proc. Natl. Acad. Sci. USA, 98, 9784-9789.
[Avraham 1995b] Avraham, S.; London, R.; Fu, Y.; Ota, S.; Hiregowdara, D.; Li, J.; Jiang, S.; Pasztor, L.M.; White, R.A.; Groopman, J.E.; et al. Identification and characterization of a novel related adhesion focal tyrosine kinase (RAFTK) from megakaryocytes and brain (1995), J. Biol. Chem., 270, 27742-27751.
[Mayer 1999] Mayer, K.; Schuller, C.; Wambutt, R.; Murphy, G.; et al. Sequence and analysis of chromosome 4 of the plant Arabidopsis thaliana (1999), Nature, 402, 769-777.
[Leibovitch 1990] Leibovitch, S.A.; Lenormand, J.L.; Leibovitch, M.P.; Guiller, M.; Mallard, L.; Harel, J. Rat myogenic c-mos cDNA: cloning sequence analysis and regulation during muscle development (1990), Oncogene, 5, 1149-1157.
[Schmidt 1988] Schmidt, M.; Oskarsson, M.K.; Dunn, J.K.; Blair, D.G.; Hughes, S.; Propst, F.; Vande Woude, G.F. Chicken homolog of the mos proto-oncogene (1988), Mol. Cell. Biol., 8, 923-929.
[Van der Hoorn 1984] Van der Hoorn, F.A.; Firzlaff, J. Complete c-mos (rat) nucleotide sequence: presence of conserved domains in c-mos proteins (1984), Nucleic Acids Res., 12, 2147-2156.
[Watson 1982] Watson, R.; Oskarsson, M.; Vande Woude, G.F. Human DNA sequence homologous to the transforming gene (mos) of Moloney murine sarcoma virus (1982), Proc. Natl. Acad. Sci. USA, 79, 4078-4082.
[Rechavi 1982] Rechavi, G.; Givol, D.; Canaani, E. Activation of a cellular oncogene by DNA rearrangement: possible involvement of an IS-like element (1982), Nature, 300, 607-611.
[Van Beveren 1981] Van Beveren, C.; van Straaten, F.; Galleshaw, J.A.; Verma, I.M. Nucleotide sequence of the genome of a murine sarcoma virus (1981), Cell, 27, 97-108.
[Horn 1994] Horn, M.A.; Walker, J.C. Biochemical properties of the autophosphorylation of RLK5, a receptor-like protein kinase from Arabidopsis thaliana (1994), Biochim. Biophys. Acta, 1208, 65-74.
[Walker 1993] Walker, J.C. Receptor-like protein kinase genes of Arabidopsis thaliana (1993), Plant J., 3, 451-456.
[Clark 1997] Clark, S.E.; Williams, R.W.; Meyerowitz, E.M. The CLAVATA1 gene encodes a putative receptor kinase that controls shoot and floral meristem size in Arabidopsis (1997), Cell, 89, 575-585.
[Williams 1999] Williams, R.W.; Clark, S.E.; Meyerowitz, E.M. Genetic and physical characterization of a region of Arabidopsis chromosome 1 containing the CLAVATA1 gene (1999), Plant Mol. Biol., 39, 171-176.
[McCarthy 1998] McCarthy, J.V.; Ni, J.; Dixit, V.M. RIP2 is a novel NF-kappaB-activating and cell death-inducing kinase (1998), J. Biol. Chem., 273, 16968-16975.
[Thome 1998] Thome, M.; Hofmann, K.; Burns, K.; Martinon, F.; Bodmer, J.L.; Mattmann, C.; Tschopp, J. Identification of CARDIAK, a RIP-like kinase that associates with caspase-1 (1998), Curr. Biol., 8, 885-888.
[King 1998] King, A.J.; Sun, H.; Diaz, B.; Barnard, D.; Miao, W.; Bagrodia, S.; Marshall, M.S. The protein kinase Pak3 positively regulates Raf-1 activity through phosphorylation of serine 338 (1998), Nature, 396, 180-183.
[Mott 1996] Mott, H.R.; Carpenter, J.W.; Zhong, S.; Ghosh, S.; Bell, R.M.; Campbell, S.L. The solution structure of the Raf-1 cysteine-rich domain: a novel ras and phospholipid binding site (1996), Proc. Natl. Acad. Sci. USA, 93, 8312-8317.
[Nassar 1996] Nassar, N.; Horn, G.; Herrmann, C.; Block, C.; Janknecht, R.; Wittinghofer, A. Ras/Rap effector specificity determined by charge reversal (1996), Nat. Struct. Biol., 3, 723-729.
[Le Guellec 1991] Le Guellec, R.; Couturier, A.; Le Guellec, K.; Paris, J.; Le Fur, N.; Philippe, M. Xenopus c-raf proto-oncogene: cloning and expression during oogenesis and early development (1991), Biol. Cell., 72, 39-45.
[Le Guellec 1988] Le Guellec, R.; Le Guellec, K.; Paris, J.; Philippe, M. Nucleotide sequence of Xenopus C-raf coding region (1988), Nucleic Acids Res., 16, 10357.
[Ishikawa 1987a] Ishikawa, F.; Takaku, F.; Nagao, M.; Sugimura, T. Rat c-raf oncogene activation by a rearrangement that produces a fused protein (1987), Mol. Cell. Biol., 7, 1226-1232.
[Terada 1999] Terada, T.; Ito, Y.; Shirouzu, M.; Tateno, M.; Hashimoto, K.; Kigawa, T.; Ebisuzaki, T.; Takio, K.; Shibata, T.; Yokoyama, S.; Smith, B.O.; Laue, E.D.; Cooper, J.A. Nuclear magnetic resonance and molecular dynamics studies on the interactions of the Ras-binding domain of Raf-1 with wild-type and mutant Ras proteins (1999), J. Mol. Biol., 286, 219-232.
[Mark 1987] Mark, G.E.; MacIntyre, R.J.; Digan, M.E.; Ambrosio, L.; Perrimon, N. Drosophila melanogaster homologs of the raf oncogene (1987), Mol. Cell. Biol., 7, 2134-2140.
[Nishida 1988] Nishida, Y.; Hata, M.; Ayaki, T.; Ryo, H.; Yamagata, M.; Shimizu, K.; Nishizuka, Y. Proliferation of both somatic and germ cells is affected in the Drosophila mutants of raf proto-oncogene (1988), EMBO J., 7, 775-781.
[Stanger 1995] Stanger, B.Z.; Leder, P.; Lee, T.H.; Kim, E.; Seed, B. RIP: a novel protein containing a death domain that interacts with Fas/APO-1 (CD95) in yeast and causes cell death (1995), Cell, 81, 513-523.
[Pazdernik 1999] Pazdernik, N.J.; Donner, D.B.; Goebl, M.G.; Harrington, M.A. Mouse receptor interacting protein 3 does not contain a caspase-recruiting or a death domain but induces apoptosis and activates NF-kappaB (1999), Mol. Cell. Biol., 19, 6500-6508.
[Sun 1999] Sun, X.; Lee, J.; Navas, T.; Baldwin, D.T.; Stewart, T.A.; Dixit, V.M. RIP3, a novel apoptosis-inducing kinase (1999), J. Biol. Chem., 274, 16871-16875.
[Yu 1999] Yu, P.W.; Huang, B.C.; Shen, M.; Quast, J.; Chan, E.; Xu, X.; Nolan, G.P.; Payan, D.G.; Luo, Y. Identification of RIP3, a RIP-like kinase that activates apoptosis and NFkappaB (1999), Curr. Biol., 9, 539-542.
[Ren 2005] Ren, Z.; Baumgarten, C.M. Antagonistic regulation of swelling-activated Cl- current in rabbit ventricle by Src and EGFR protein tyrosine kinases (2005), Am. J. Physiol., 288, H2628-2636.
[Roskoski 2004] Roskoski, R.Jr. Src protein-tyrosine kinase structure and regulation (2004), Biochem. Biophys. Res. Commun., 324, 1155-1164.
[Piccardoni 2004] Piccardoni, P.; Manarini, S.; Federico, L.; Bagoly, Z.; Pecce, R.; Martelli, N.; Piccoli, A.; Totani, L.; Cerletti, C.; Evangelista, V. SRC-dependent outside-in signalling is a key step in the process of autoregulation of beta2 integrins in polymorphonuclear cells (2004), Biochem. J., 380, 57-65.
[Lin 2005a] Lin, X.; Ayrapetov, M.K.; Lee, S.; Parang, K.; Sun, G. Probing the communication between the regulatory and catalytic domains of a protein tyrosine kinase, Csk (2005), Biochemistry, 44, 1561-1567.
[Ortega 2005] Ortega, X.; Velasquez, J.C.; Perez, L.M. IP3 production in the hypersensitive response of lemon seedlings against Alternaria alternata involves active protein tyrosine kinases but not a G-protein (2005), Biol. Res., 38, 89-99.
[Nam 2004] Nam, N.H.; Lee, S.; Ye, G.; Sun, G.; Parang, K. ATP-phosphopeptide conjugates as inhibitors of Src tyrosine kinases (2004), Bioorg. Med. Chem., 12, 5753-5766.
[Lucet 2006] Lucet, I.S.; Fantino, E.; Styles, M.; Bamert, R.; Patel, O.; Broughton, S.E.; Walter, M.; Burns, C.J.; Treutlein, H.; Wilks, A.F.; Rossjohn, J. The structural basis of Janus kinase 2 inhibition by a potent and specific pan-Janus kinase inhibitor (2006), Blood, 107, 176-183.
[Lin 2005b] Lin, X.; Ayrapetov, M.K.; Sun, G. Characterization of the interactions between the active site of a protein tyrosine kinase and a divalent metal activator (2005), BMC Biochem., 6, 25.
[Ruschel 2004] Ruschel, A.; Ullrich, A. Protein tyrosine kinase Syk modulates EGFR signalling in human mammary epithelial cells (2004), Cell. Signal., 16, 1249-1261.
[Gao 2004] Gao, Z.; Lau, C.P.; Wong, T.M.; Li, G.R. Protein tyrosine kinase-dependent modulation of voltage-dependent potassium channels by genistein in rat cardiac ventricular myocytes (2004), Cell. Signal., 16, 333-341.
[Backlund 2005] Backlund, M.; Ingelman-Sundberg, M. Regulation of aryl hydrocarbon receptor signal transduction by protein tyrosine kinases (2005), Cell. Signal., 17, 39-48.
[Clark 2005] Clark, D.D.; Peterson, B.R. Fluorescence-based cloning of a protein tyrosine kinase with a yeast tribrid system (2005), ChemBioChem, 6, 1442-1448.
[Hollosy 2004] Hollosy, F.; Keri, G. Plant-derived protein tyrosine kinase inhibitors as anticancer agents (2004), Curr. Med. Chem. Anticancer Agents, 4, 173-197.
[Anastasiadou 2003] Anastasiadou, E.; Schwaller, J. Role of constitutively activated protein tyrosine kinases in malignant myeloproliferative disorders: an update (2003), Curr. Opin. Hematol., 10, 40-48.
[Grossmann 2004] Grossmann, A.H.; Kolibaba, K.S.; Willis, S.G.; Corbin, A.S.; Langdon, W.S.; Deininger, M.W.; Druker, B.J. Catalytic domains of tyrosine kinases determine the phosphorylation sites within c-Cbl (2004), FEBS Lett., 577, 555-562.
[Law 2003] Law, S.; Maiti, D.; Palit, A.; Chaudhuri, S. Role of biomodulators and involvement of protein tyrosine kinase on stem cell migration in normal and leukaemic mice (2003), Immunol. Lett., 86, 287-290.
[Mahabeleshwar 2003b] Mahabeleshwar, G.H.; Kundu, G.C. Syk, a protein-tyrosine kinase, suppresses the cell motility and nuclear factor kappa B-mediated secretion of urokinase type plasminogen activator by inhibiting the phosphatidylinositol 3'-kinase activity in breast cancer cells (2003), J. Biol. Chem., 278, 6209-6221.
[Meyer 2004] Meyer, A.N.; Gastwirt, R.F.; Schlaepfer, D.D.; Donoghue, D.J. The cytoplasmic tyrosine kinase Pyk2 as a novel effector of fibroblast growth factor receptor 3 activation (2004), J. Biol. Chem., 279, 28450-28457.
[Browe 2003] Browe, D.M.; Baumgarten, C.M. Stretch of beta 1 integrin activates an outwardly rectifying chloride current via FAK and Src in rabbit ventricular myocytes (2003), J. Gen. Physiol., 122, 689-702.
[Du 2004] Du, X.L.; Gao, Z.; Lau, C.P.; Chiu, S.W.; Tse, H.F.; Baumgarten, C.M.; Li, G.R. Differential effects of tyrosine kinase inhibitors on volume-sensitive chloride current in human atrial myocytes: evidence for dual regulation by Src and EGFR kinases (2004), J. Gen. Physiol., 123, 427-439.
[Calvert-Evers 2003] Calvert-Evers, J.L.; Hammond, K.D. Temporal variations in protein tyrosine kinase activity in leukaemic cells: response to all-trans retinoic acid (2003), Mol. Cell. Biochem., 245, 23-30.
[Arnaud 2003] Arnaud, L.; Ballif, B.A.; Cooper, J.A. Regulation of protein tyrosine kinase signaling by substrate degradation during brain development (2003), Mol. Cell. Biol., 23, 9293-9302.
[Brdicka 2005] Brdicka, T.; Kadlecek, T.A.; Roose, J.P.; Pastuszak, A.W.; Weiss, A. Intramolecular regulatory switch in ZAP-70: analogy with receptor tyrosine kinases (2005), Mol. Cell. Biol., 25, 4924-4933.
[Merciris 2003] Merciris, P.; Claussen, W.J.; Joiner, C.H.; Giraud, F. Regulation of K-Cl cotransport by Syk and Src protein tyrosine kinases in deoxygenated sickle cells (2003), Pflugers Arch., 446, 232-238.
[Ayrapetov 2003] Ayrapetov, M.K.; Lee, S.; Sun, G. Expression, purification, and biochemical characterization of Chk, a soluble protein tyrosine kinase (2003), Protein Expr. Purif., 29, 148-155.
[Kasprzycka 2006] Kasprzycka, M.; Majewski, M.; Wang, Z.J.; Ptasznik, A.; Wysocka, M.; Zhang, Q.; Marzec, M.; Gimotty, P.; Crompton, M.R.; Wasik, M.A. Expression and oncogenic role of Brk (PTK6/Sik) protein tyrosine kinase in lymphocytes (2006), Am. J. Pathol., 168, 1631-1641.
[Shi 2006] Shi, Y.; Tohyama, Y.; Kadono, T.; He, J.; Shahjahan Miah, S.M.; Hazama, R.; Tanaka, C.; Tohyama, K.; Yamamura, H. Protein-tyrosine kinase Syk is required for pathogen engulfment in complement-mediated phagocytosis (2006), Blood, 107, 4554-4562.
[Matsui 2007] Matsui, A.; Okigaki, M.; Amano, K.; Adachi, Y.; Jin, D.; Takai, S.; Yamashita, T.; Kawashima, S.; Kurihara, T.; Miyazaki, M.; Tateishi, K.; Matsunaga, S.; Katsume, A.; Honshou, S.; Takahashi, T.; Matoba, S.; Kusaba, T.; Tatsumi, T.; Matsubara, H. Central role of calcium-dependent tyrosine kinase PYK2 in endothelial nitric oxide synthase-mediated angiogenic response and vascular function (2007), Circulation, 116, 1041-1051.
[Angelucci 2007] Angelucci, A.; Bologna, M. Targeting vascular cell migration as a strategy for blocking angiogenesis: the central role of focal adhesion protein tyrosine kinase family (2007), Curr. Pharm. Des., 13, 2129-2145.
[Nguyen 2006] Nguyen, J.; Gogusev, J.; Knapnougel, P.; Bauvois, B. Protein tyrosine kinase and p38 MAP kinase pathways are involved in stimulation of matrix metalloproteinase-9 by TNF-alpha in human monocytes (2006), Immunol. Lett., 106, 34-41.
[Lee 2006] Lee, S.; Ayrapetov, M.K.; Kemble, D.J.; Parang, K.; Sun, G. Docking-based substrate recognition by the catalytic domain of a protein tyrosine kinase, C-terminal Src kinase (Csk) (2006), J. Biol. Chem., 281, 8183-8189.
[Lemeer 2007] Lemeer, S.; Jopling, C.; Naji, F.; Ruijtenbeek, R.; Slijper, M.; Heck, A.J.; den Hertog, J. Protein-tyrosine kinase activity profiling in knock down zebrafish embryos (2007), PLoS ONE, 7, 581.
[Lacour 2006] Lacour, S.; Doublet, P.; Obadia, B.; Cozzone, A.J.; Grangeasse, C. A novel role for protein-tyrosine kinase Etk from Escherichia coli K-12 related to polymyxin resistance (2006), Res. Microbiol., 157, 637-641.
[Yu 2008] Yu, J.H.; Wang, H.J.; Li, X.R.; Tashiro, S.; Onodera, S.; Ikejima, T. Protein tyrosine kinase, JNK, and ERK involvement in pseudolaric acid B-induced apoptosis of human breast cancer MCF-7 cells (2008), Acta Pharmacol. Sin., 29, 1069-1076.
[Aubele 2008] Aubele, M.; Walch, A.K.; Ludyga, N.; Braselmann, H.; Atkinson, M.J.; Luber, B.; Auer, G.; Tapio, S.; Cooke, T.; Bartlett, J.M. Prognostic value of protein tyrosine kinase 6 (PTK6) for long-term survival of breast cancer patients (2008), Br. J. Cancer, 99, 1089-1095.
[Sun 2008] Sun, C.K.; Man, K.; Ng, K.T.; Ho, J.W.; Lim, Z.X.; Cheng, Q.; Lo, C.M.; Poon, R.T.; Fan, S.T. Proline-rich tyrosine kinase 2 (Pyk2) promotes proliferation and invasiveness of hepatocellular carcinoma cells through c-Src/ERK activation (2008), Carcinogenesis, 29, 2096-2105.
[Anand 2008] Anand, A.R.; Cucchiarini, M.; Terwilliger, E.F.; Ganju, R.K. The tyrosine kinase Pyk2 mediates lipopolysaccharide-induced IL-8 expression in human endothelial cells (2008), J. Immunol., 180, 5636-5644.
[de Heer 2008] de Heer, P.; Koudijs, M.M.; van de Velde, C.J.; Aalbers, R.I.; Tollenaar, R.A.; Putter, H.; Morreau, J.; van de Water, B.; Kuppen, P.J. Combined expression of the non-receptor protein tyrosine kinases FAK and Src in primary colorectal cancer is associated with tumor recurrence and metastasis formation (2008), Eur. J. Surg. Oncol., 34, 1253-1261.
[Wilks 2008] Wilks, A.F. The JAK kinases: not just another kinase drug discovery target (2008), Semin. Cell Dev. Biol., 19, 319-328.
[Vainchenker 2008] Vainchenker, W.; Dusa, A.; Constantinescu, S.N. JAKs in pathology: role of Janus kinases in hematopoietic malignancies and immunodeficiencies (2008), Semin. Cell Dev. Biol., 19, 385-393.
[Lysechko 2010] Lysechko, T.L.; Cheung, S.M.; Ostergaard, H.L. Regulation of the tyrosine kinase Pyk2 by calcium is through production of reactive oxygen species in cytotoxic T lymphocytes (2010), J. Biol. Chem., 285, 31174-31184.
[Moody 2012] Moody, T.W.; Di Florio, A.; Jensen, R.T. PYK-2 is tyrosine phosphorylated after activation of pituitary adenylate cyclase activating polypeptide receptors in lung cancer cells (2012), J. Mol. Neurosci., 48, 660-666.
[Hill 2011] Hill, Z.B.; Perera, B.G.; Maly, D.J. Bivalent inhibitors of the tyrosine kinases ABL and SRC: determinants of potency and selectivity (2011), Mol. Biosyst., 7, 447-456.
[Sueda 2013] Sueda, S.; Shinboku, Y.; Kusaba, T. An SH2 domain-based tyrosine kinase assay using biotin ligase modified with a terbium(III) complex (2013), Anal. Sci., 29, 491-497.
[Mizuguchi 2015] Mizuguchi, Y.; Specht, S.; Isse, K.; Sasatomi, E.; Lunz, J.G.; Takizawa, T.; Demetris, A.J. Breast tumor kinase/protein tyrosine kinase 6 (Brk/PTK6) activity in normal and neoplastic biliary epithelia (2015), J. Hepatol., 63, 399-407.